RHEA:39175: (3R)-hydroxyeicosanoyl-CoA = (2E)-eicosenoyl-CoA + H2O

Left side:
- (3R)-hydroxyeicosanoyl-CoA [(R)-3-hydroxyicosanoyl-CoA(4−)]: CHEBI:76373; formula C41H70N7O18P3S, charge -4; SMILES CCCCCCCCCCCCCCCCC[C@@H](O)CC(=O)SCCNC(=O)CCNC(=O)[C@H](O)C(C)(C)COP(=O)([O-])OP(=O)([O-])OC[C@H]1O[C@@H](n2cnc3c(N)ncnc32)[C@H](O)[C@@H]1OP(=O)([O-])[O-]
Right side:
- (2E)-eicosenoyl-CoA [trans-2-icosenoyl-CoA(4−)]: CHEBI:74691; formula C41H68N7O17P3S, charge -4; SMILES CCCCCCCCCCCCCCCCC/C=C/C(=O)SCCNC(=O)CCNC(=O)[C@H](O)C(C)(C)COP(=O)([O-])OP(=O)([O-])OC[C@H]1O[C@@H](n2cnc3c(N)ncnc32)[C@H](O)[C@@H]1OP(=O)([O-])[O-]
- H2O [water]: CHEBI:15377; formula H2O, charge 0; SMILES O
Reaction SMILES (left to right): CCCCCCCCCCCCCCCCC[C@@H](O)CC(=O)SCCNC(=O)CCNC(=O)[C@H](O)C(C)(C)COP(=O)([O-])OP(=O)([O-])OC[C@H]1O[C@@H](N2C=NC3=C2N=CN=C3N)[C@H](O)[C@@H]1OP(=O)([O-])[O-]>>CCCCCCCCCCCCCCCCC/C=C/C(=O)SCCNC(=O)CCNC(=O)[C@H](O)C(C)(C)COP(=O)([O-])OP(=O)([O-])OC[C@H]1O[C@@H](N2C=NC3=C2N=CN=C3N)[C@H](O)[C@@H]1OP(=O)([O-])[O-].[H]O[H]
Status: approved, chemically balanced.
Gene Ontology function: GO:0080023 (2E)-enoyl-CoA hydratase activity
Specific form of: a long-chain (3R)-hydroxyacyl-CoA = a long-chain (2E)-enoyl-CoA + H2O (RHEA:78931)

Enzymes curated in Swiss-Prot (13 proteins, 9 organisms):
- Homo sapiens (Human): HACD1, Very-long-chain (3R)-3-hydroxyacyl-CoA dehydratase 1 (B0YJ81; physiological direction left-to-right; experimental; PMID:18554506); HSD17B4, Peroxisomal multifunctional enzyme type 2 (P51659; physiological direction right-to-left; curator inference; PMID:15060085); HACD2, Very-long-chain (3R)-3-hydroxyacyl-CoA dehydratase 2 (Q6Y1H2; physiological direction left-to-right; experimental; PMID:18554506)
- Mycobacterium tuberculosis (strain ATCC 25618 / H37Rv): htdX, 3-hydroxyacyl-thioester dehydratase X (O53664; experimental; PMID:20511508)
- Saccharomyces cerevisiae (strain ATCC 204508 / S288c) (Baker's yeast): PHS1, Very-long-chain (3R)-3-hydroxyacyl-CoA dehydratase PHS1 (P40857; physiological direction left-to-right; experimental; PMID:17719544)
- Bos taurus (Bovine): HACD2, Very-long-chain (3R)-3-hydroxyacyl-CoA dehydratase 2 (Q2KIP8; physiological direction left-to-right; by similarity)
- Canis lupus familiaris (Dog) (Canis familiaris): HACD1, Very-long-chain (3R)-3-hydroxyacyl-CoA dehydratase 1 (Q4W1W1; physiological direction left-to-right; by similarity)
- Mus musculus (Mouse): Hsd17b4, Peroxisomal multifunctional enzyme type 2 (P51660; physiological direction right-to-left; by similarity); Hacd2, Very-long-chain (3R)-3-hydroxyacyl-CoA dehydratase 2 (Q9D3B1; physiological direction left-to-right; by similarity); Hacd1, Very-long-chain (3R)-3-hydroxyacyl-CoA dehydratase 1 (Q9QY80; physiological direction left-to-right; by similarity)
- Ovis aries (Sheep): HACD1, Very-long-chain (3R)-3-hydroxyacyl-CoA dehydratase 1 (Q9N1R5; physiological direction left-to-right; by similarity)
- Pongo abelii (Sumatran orangutan) (Pongo pygmaeus abelii): HACD2, Very-long-chain (3R)-3-hydroxyacyl-CoA dehydratase 2 (Q5RBK3; physiological direction left-to-right; by similarity)
- Rattus norvegicus (Rat): Hsd17b4, Peroxisomal multifunctional enzyme type 2 (P97852; physiological direction right-to-left; by similarity)

Literature: PMID:17804795, PMID:18554506, PMID:20511508
